# Glycine Betaine Biosynthesis II (SMP0012048, PW012909)

Organism: Arabidopsis thaliana
Category: Metabolite Pathway / Metabolic

## Steps
1. Hydrogen Ion + L-Serine => Ethanolamine + Carbon dioxide; catalysed by serine decarboxylase (EMB1075); EC 4.1.1.-; in Cytosol
2. Ethanolamine + Adenosine triphosphate => Adenosine diphosphate + Hydrogen Ion + O-Phosphoethanolamine; catalysed by choline/ethanolamine kinase (CK1); EC 2.7.1.82; in Cell Membrane
3. S-Adenosylmethionine + O-Phosphoethanolamine => S-Adenosylhomocysteine + Hydrogen Ion + N-methylethanolamine phosphate; catalysed by phosphoethanolamine N-methyltransferase 1 (XPL1); EC 2.1.1.103; in Cytosol
4. N-methylethanolamine phosphate + S-Adenosylmethionine => N-dimethylethanolamine phosphate + S-Adenosylhomocysteine + Hydrogen Ion; catalysed by phosphoethanolamine N-methyltransferase 1 (XPL1); EC 2.1.1.103; in Cytosol
5. N-dimethylethanolamine phosphate + S-Adenosylmethionine => S-Adenosylhomocysteine + Hydrogen Ion + Phosphorylcholine; catalysed by phosphoethanolamine N-methyltransferase 1 (XPL1); in Cytosol
6. Cytidine triphosphate + Phosphorylcholine => CDP-Choline + Pyrophosphate; catalysed by choline-phosphate cytidylyltransferase 1 (CCT1); EC 2.7.7.15
7. 1,2-diacyl-sn-glycerol + CDP-Choline => Hydrogen Ion + Cytidine monophosphate + Phosphatidylcholine; catalysed by choline/ethanolaminephosphotransferase 1 (AAPT1); EC 2.7.8.2; in Cell Membrane
8. Phosphatidylcholine + Water => Hydrogen Ion + Choline + 1,2-diacyl-sn-glycerol 3-phosphate; catalysed by phospholipase D alpha (PLDALPHA1); EC 3.1.4.4
9. Transport: Choline [Cytosol] => Choline [Peroxisome]; transporter: choline transporter (?)
10. Oxygen + 2 reduced ferredoxin [iron-sulfur] cluster + Choline + 2 Hydrogen Ion => Water + 2 oxidized ferredoxin [iron-sulfur] cluster + Betaine aldehyde hydrate; catalysed by choline monooxygenase (?); EC 1.14.15.7; in Peroxisome
11. Betaine aldehyde hydrate <=> Betaine aldehyde + Water; spontaneous; in Peroxisome
12. Betaine aldehyde + Water + NAD <=> Betaine + NADH + 2 Hydrogen Ion; catalysed by betaine aldehyde (ALDH10A9); EC 1.2.1.8; in Peroxisome

## Linked pathways
Serine Biosynthesis via L-Serine

## Proteins
betaine aldehyde (ALDH10A9, Q9STS1); choline monooxygenase (?, Z0Z000); choline transporter (?, Z0Z000); choline-phosphate cytidylyltransferase 1 (CCT1, Q9ZV56); choline/ethanolamine kinase (CK1, Q9M9H6); serine decarboxylase (EMB1075, Q9MA74); phosphoethanolamine N-methyltransferase 1 (XPL1, Q9FR44); phospholipase D alpha (PLDALPHA1, Q38882); choline/ethanolaminephosphotransferase 1 (AAPT1, O82567)

## Metabolites
1,2-diacyl-sn-glycerol; 1,2-diacyl-sn-glycerol 3-phosphate; Adenosine diphosphate; Adenosine triphosphate; CDP-Choline; Carbon dioxide; Choline; Cytidine monophosphate; Cytidine triphosphate; Ethanolamine; Hydrogen Ion; L-Serine; N-dimethylethanolamine phosphate; N-methylethanolamine phosphate; NAD; NADH; O-Phosphoethanolamine; Oxygen; Phosphatidylcholine; Phosphorylcholine; Pyrophosphate; S-Adenosylhomocysteine; S-Adenosylmethionine; Water; oxidized ferredoxin [iron-sulfur] cluster; reduced ferredoxin [iron-sulfur] cluster; Betaine; Betaine aldehyde; Betaine aldehyde hydrate

## Description
Glycine betaine biosynthesis I, beginning in the cytosol and ending in the peroxisome results in the synthesis of glycine betaine from choline produced from the choline biosynthesis I pathway. Glycine betaine is an amino acid derivative that occurs in plants which serves as a protectant against osmotic stress, mutagenesis, and radiation-induced damage. First, serine decarboxylase (SDC) uses a proton and a pyridoxal 5'-phosphate cofactor to catalyze the conversion of L-serine to ethanolamine, producing carbon dioxide as a byproduct. Second, ethanolamine kinase, localized to the cell membrane (coloured dark green in the image), uses ATP to catalyze the conversion of ethanolamine to O-phosphoethanolamine. Note that this is only the probable ethanolamine kinase in Arabidopsis thaliana and requires further research to confirm its function. Steps 3, 4, and 5 are catalyzed by phosphoethanolamine N-methyltransferase (PEAMT). These three sequential N-methylation steps convert phosphoethanolamine to phosphocholine and utilize S-adenosyl-L-methionine as a methyl donor. The intermediates are as follows: O-Phosphoethanolamine, N-methylethanolamine phosphate, and N-dimethylethanolamine phosphate. Sixth, choline-phosphate cytidylyltransferase (CCT) uses CTP to convert phosphocholine to CDP-choline. Seventh, choline/ethanolaminephosphotransferase (AAPT) uses a 1,2-diacyl-sn-glycerol and either magnesium or manganese ions as cofactors to convert CDP-choline into a phosphatidyl choline, producing CMP and a proton as byproducts. Eighth, phospholipase D uses a calcium cofactor and water to convert a phosphatidylcholine to choline, producing a 1,2-diacyl-sn-glycerol 3-phosphate and a proton as byproducts. Choline is then theorized to be transported into the peroxisome. Ninth, choline monooxygenase is a predicted enzyme that is theorized to catalyze the conversion of choline into betaine aldehyde hydrate. Tenth, betaine aldehyde hydrate spontaneously becomes betaine aldehyde, producing water as a byproduct. Eleventh, betaine aldehyde uses NAD and water to convet betaine aldehyde into glycine betaine.

## References
PMID 20650897, PMID 25966764, PMID 11378169, PMID 12784636, PMID 22489147, PMID 11461929, PMID 11130712, PMID 27862469, PMID 14593172, PMID 11115895, PMID 10819329